# 3,4-Dimethoxy-5-hydroxyphenethylamine
KEGG compound C23188
Also called: 5-(2-Aminoethyl)-2,3-dimethoxyphenol

[Pathways]
  Isoquinoline alkaloid biosynthesis (map00950)
  Metabolic pathways (map01100)
  Biosynthesis of secondary metabolites (map01110)
